Glycogen biosynthesis in Acidothermus cellulolyticus (strain ATCC 43068 / DSM 8971 / 11B)

Class: Glycan biosynthesis

Member: Glucose-1-phosphate adenylyltransferase, gene glgC (Acel_1821), UniProt A0LVY3, EC 2.7.7.27
  alpha-D-glucose 1-phosphate + ATP + H(+) = ADP-alpha-D-glucose + diphosphate [RHEA:12120]
  Evidence for the pathway: by sequence model
